Organism: Marinobacter aqueolei
Source: RegPrecise 3
Regulator type: RNA regulatory element
Size: 4 genes in 2 operons
Method: comparative genomics reconstruction; positions are relative to the first gene's start codon

Regulated operons:
- thiC. Element: GCGTCTTGACGGGGT... at -106 (score 60.3). Genes: thiC (Maqu_0803): Thiamin biosynthesis protein ThiC.
- thiB-thiP-thiQ. Element: ACTCAACTCAACGGG... at -141 (score 69.7). Genes: thiB (Maqu_1200): Thiamin ABC transporter, substrate-binding component; thiP (Maqu_1199): Thiamin ABC transporter, permease component; thiQ (Maqu_1198): Thiamin ABC transporter, ATPase component.

Regulon: TPP regulon
Biological process: Thiamine biosynthesis
Effector: Thiamine pyrophosphate
Regulator family: RF00059
Regulog: TPP - Oceanospirillales/Alteromonadales
